Organism: Neisseria flavescens

Sub-pathway: chorismate from D-erythrose 4-phosphate and phosphoenolpyruvate
Step 4 of 7: Shikimate dehydrogenase (NADP(+)), gene aroE, UniProt P95340, EC 1.1.1.25
  shikimate + NADP(+) = 3-dehydroshikimate + NADPH + H(+) [RHEA:17737]
  Evidence for the pathway: by sequence model

Pathway: chorismate biosynthesis (metabolic intermediate biosynthesis) in Neisseria flavescens.
